Reaction: 12-methyl-tridecanoyl-ACP + NADP(+) = 12-methyl-trans-tridec-2-enoyl-ACP + NADPH
Not balanced or not checked.
Compounds:
- 12-methyl-tridecanoyl-ACP (MNXM1091605; biggM:12mtACP)
- NADP(+) (MNXM5; chebi:58349), C21H25N7O17P3, charge -3, SMILES NC(=O)C1=CC=C[N+]([C@@H]2O[C@H](COP(=O)([O-])OP(=O)([O-])OC[C@H]3O[C@@H](N4C=NC5=C4N=CN=C5N)[C@H](OP(=O)([O-])[O-])[C@@H]3O)[C@@H](O)[C@H]2O)=C1
- 12-methyl-trans-tridec-2-enoyl-ACP (MNXM1091606; biggM:12mtt2eACP)
- NADPH (MNXM738702; chebi:57783), C21H26N7O17P3, charge -4, SMILES NC(=O)C1=CN([C@@H]2O[C@H](COP(=O)([O-])OP(=O)([O-])OC[C@H]3O[C@@H](N4C=NC5=C4N=CN=C5N)[C@H](OP(=O)([O-])[O-])[C@@H]3O)[C@@H](O)[C@H]2O)C=CC1

The same reaction in each source database:
- BiGG: Nicotinamide adenine dinucleotide phosphate + 12-methyl-tridecanoyl-ACP = H+ + Nicotinamide adenine dinucleotide phosphate - reduced + 12-methyl-trans-tridec-2-enoyl-ACP

Names: 12-methyl-trans-tridec-2-enoyl-ACP NAD oxidoreductase A-specific

Source identifiers: BiGG 12MTT2E
MetaNetX MNXR153782
